Equation: holo-[(phenol)carboxyphthiodiolenone synthase] + docosanoate + ATP = docosanoyl-[(phenol)carboxyphthiodiolenone synthase] + AMP + diphosphate
Left side:
- holo-[(phenol)carboxyphthiodiolenone synthase]: GENERIC:14271; reactive part O-(pantetheine-4'-phosphoryl)-L-serine residue (CHEBI:64479)
- docosanoate [behenate]: CHEBI:23858; formula C22H43O2, charge -1; SMILES CCCCCCCCCCCCCCCCCCCCCC(=O)[O-]
- ATP [ATP(4−)]: CHEBI:30616; formula C10H12N5O13P3, charge -4; SMILES Nc1ncnc2c1ncn2[C@@H]1O[C@H](COP(=O)([O-])OP(=O)([O-])OP(=O)([O-])[O-])[C@@H](O)[C@H]1O
Right side:
- docosanoyl-[(phenol)carboxyphthiodiolenone synthase]: GENERIC:14987; reactive part O-(S-docosanoylpantetheine-4'-phosphoryl)-L-serine residue (CHEBI:142238)
- AMP [adenosine 5'-monophosphate(2−)]: CHEBI:456215; formula C10H12N5O7P, charge -2; SMILES Nc1ncnc2c1ncn2[C@@H]1O[C@H](COP(=O)([O-])[O-])[C@@H](O)[C@H]1O
- diphosphate [diphosphate(3−)]: CHEBI:33019; formula HO7P2, charge -3; SMILES O=P([O-])([O-])OP(=O)([O-])O
Reaction SMILES (left to right): *N[C@@H](COP(=O)([O-])OCC(C)(C)[C@@H](O)C(=O)NCCC(=O)NCCS)C(*)=O.CCCCCCCCCCCCCCCCCCCCCC(=O)[O-].NC1=NC=NC2=C1N=CN2[C@@H]1O[C@H](COP(=O)([O-])OP(=O)([O-])OP(=O)([O-])[O-])[C@@H](O)[C@H]1O>>*N[C@@H](COP(=O)([O-])OCC(C)(C)[C@@H](O)C(=O)NCCC(=O)NCCSC(=O)CCCCCCCCCCCCCCCCCCCCC)C(*)=O.NC1=NC=NC2=C1N=CN2[C@@H]1O[C@H](COP(=O)([O-])[O-])[C@@H](O)[C@H]1O.O=P([O-])([O-])OP(=O)([O-])O
Status: approved, chemically balanced.
Specific form of: holo-[(phenol)carboxyphthiodiolenone synthase] + a long-chain fatty acid + ATP = a long-chain fatty acyl-[(phenol)carboxyphthiodiolenone synthase] + AMP + diphosphate (RHEA:64660)

Enzymes curated in Swiss-Prot (4 proteins, 4 organisms):
- Mycobacterium bovis (strain ATCC BAA-935 / AF2122/97): fadD26 (Q7TXM1; by similarity)
- Mycobacterium marinum (strain ATCC BAA-535 / M): fadD26 (B2HIN2; by similarity)
- Mycobacterium tuberculosis (strain ATCC 25618 / H37Rv): fadD26 (P9WQ43; curator inference; PMID:15749014, PMID:20553505)
- Mycobacterium tuberculosis (strain CDC 1551 / Oshkosh): fadD26 (P9WQ42; by similarity)

Literature: PMID:25561717, PMID:20553505, PMID:9201977

Enzyme classification: EC 6.2.1.59, long-chain fatty acid adenylase/transferase FadD26
Cross-references: MetaCyc RXN-18545
Comment: Multi-step reaction: RHEA:59200 and RHEA:59204
Rhea entry RHEA:59160.
